Organism: Aspergillus ustus

Member: Cytochrome P450 monooxygenase opaB, gene opaB, UniProt A0A0C1E1L9, EC 1.-.-.-
  Cofactors: heme
  Location: Membrane; Single-pass membrane protein
  Function: Cytochrome P450 monooxygenase; part of the gene cluster that mediates the biosynthesis of oxepinamides, derivatives of anthranilyl-containing tripeptides that share an oxepin ring and a fused pyrimidinone moiety (PubMed:33004788). The nonribosomal peptide synthetase (NRPS) opaA assembles the quinazolinone core with D-Phe incorporation (PubMed:33004788). The first adenylation domain (A1) of opaA loads and activates anthranilic acid whereas the second A domain (A2) is for activating of L-Phe, which is then converted to D-form by the E domain (PubMed:33004788). The third A domain (A3) is responsible for L-Ile activation and the terminal condensation domain C3 for cyclization and releasing the NRPS product protuboxepin K (PubMed:33004788). The cytochrome P450 monooxygenase opaB then catalyzes alone the oxepin ring formation to convert protuboxepin K into protuboxepin A (PubMed:33004788). The flavoenzyme opaC installs subsequently one hydroxyl group at the oxepin ring, accompanied by double bond migration, to form 15-epi-oxepinamide E (PubMed:33004788). The epimerase opaE changes the D-Phe residue back to L-form, leading to oxepinamide E, which is further methylated at the hydroxyl group at C-12 by the O-methyltransferase OpaF to yield oxepinamide F (PubMed:33004788).
  Evidence for the pathway: experimental (PMID:33004788)
Member: FAD-dependent monooxygenase opaC, gene opaC, UniProt A0A0C1BV72, EC 1.-.-.-
  Cofactors: FAD
  Location: Membrane; Single-pass membrane protein
  Function: FAD-dependent monooxygenase; part of the gene cluster that mediates the biosynthesis of oxepinamides, derivatives of anthranilyl-containing tripeptides that share an oxepin ring and a fused pyrimidinone moiety (PubMed:33004788). The nonribosomal peptide synthetase (NRPS) opaA assembles the quinazolinone core with D-Phe incorporation (PubMed:33004788). The first adenylation domain (A1) of opaA loads and activates anthranilic acid whereas the second A domain (A2) is for activating of L-Phe, which is then converted to D-form by the E domain (PubMed:33004788). The third A domain (A3) is responsible for L-Ile activation and the terminal condensation domain C3 for cyclization and releasing the NRPS product protuboxepin K (PubMed:33004788). The cytochrome P450 monooxygenase opaB then catalyzes alone the oxepin ring formation to convert protuboxepin K into protuboxepin A (PubMed:33004788). The flavoenzyme opaC installs subsequently one hydroxyl group at the oxepin ring, accompanied by double bond migration, to form 15-epi-oxepinamide E (PubMed:33004788). The epimerase opaE changes the D-Phe residue back to L-form, leading to oxepinamide E, which is further methylated at the hydroxyl group at C-12 by the O-methyltransferase OpaF to yield oxepinamide F (PubMed:33004788).
  Evidence for the pathway: experimental (PMID:33004788)
Member: Epimerase opaE, gene opaE, UniProt A0A0C1EFK1, EC 5.1.-.-
  Function: Epimerase; part of the gene cluster that mediates the biosynthesis of oxepinamides, derivatives of anthranilyl-containing tripeptides that share an oxepin ring and a fused pyrimidinone moiety (PubMed:33004788). The nonribosomal peptide synthetase (NRPS) opaA assembles the quinazolinone core with D-Phe incorporation (PubMed:33004788). The first adenylation domain (A1) of opaA loads and activates anthranilic acid whereas the second A domain (A2) is for activating of L-Phe, which is then converted to D-form by the E domain (PubMed:33004788). The third A domain (A3) is responsible for L-Ile activation and the terminal condensation domain C3 for cyclization and releasing the NRPS product protuboxepin K (PubMed:33004788). The cytochrome P450 monooxygenase opaB then catalyzes alone the oxepin ring formation to convert protuboxepin K into protuboxepin A (PubMed:33004788). The flavoenzyme opaC installs subsequently one hydroxyl group at the oxepin ring, accompanied by double bond migration, to form 15-epi-oxepinamide E (PubMed:33004788). The epimerase opaE changes the D-Phe residue back to L-form, leading to oxepinamide E, which is further methylated at the hydroxyl group at C-12 by the O-methyltransferase OpaF to yield oxepinamide F (PubMed:33004788).
  Evidence for the pathway: experimental (PMID:33004788)
Member: O-methyltransferase opaF, gene opaF, UniProt A0A0C1E5J2, EC 2.1.1.-
  Function: O-methyltransferase; part of the gene cluster that mediates the biosynthesis of oxepinamides, derivatives of anthranilyl-containing tripeptides that share an oxepin ring and a fused pyrimidinone moiety (PubMed:33004788). The nonribosomal peptide synthetase (NRPS) opaA assembles the quinazolinone core with D-Phe incorporation (PubMed:33004788). The first adenylation domain (A1) of opaA loads and activates anthranilic acid whereas the second A domain (A2) is for activating of L-Phe, which is then converted to D-form by the E domain (PubMed:33004788). The third A domain (A3) is responsible for L-Ile activation and the terminal condensation domain C3 for cyclization and releasing the NRPS product protuboxepin K (PubMed:33004788). The cytochrome P450 monooxygenase opaB then catalyzes alone the oxepin ring formation to convert protuboxepin K into protuboxepin A (PubMed:33004788). The flavoenzyme opaC installs subsequently one hydroxyl group at the oxepin ring, accompanied by double bond migration, to form 15-epi-oxepinamide E (PubMed:33004788). The epimerase opaE changes the D-Phe residue back to L-form, leading to oxepinamide E, which is further methylated at the hydroxyl group at C-12 by the O-methyltransferase OpaF to yield oxepinamide F (PubMed:33004788).
  Evidence for the pathway: experimental (PMID:33004788)
Member: Nonribosomal peptide synthetase pboA, gene pboA, UniProt A0A0C1E6T8, EC 6.3.2.-
  Cofactors: pantetheine 4'-phosphate
  Function: Nonribosomal peptide synthetase; part of the gene cluster that mediates the biosynthesis of protubonine B, a hydroxylated and diacetylated cyclo-L-Trp-L-Leu derivative (PubMed:37382166). The first step of the protubonine B synthesis is performed by the nonribosomal peptide synthetase pboA that catalyzes the formation of cyclo-L-Trp-L-Leu by condensing L-Leu with L-Trp (PubMed:37382166). The flavin-dependent monooxygenase pboD is responsible for hydroxylation at C-3 of the indole ring and subsequent formation of the pyrrolidine ring, leadind to protubonine D. Protubonine D is further diacetylated by two acetyltransferases, pboB and pboC, to form the final product protubonine B via protubonine C (PubMed:37382166).
  Evidence for the pathway: experimental (PMID:37382166)
Member: O-acetyltransferase pboB, gene pboB, UniProt A0A0C1E2S7, EC 2.3.1.-
  Function: O-acetyltransferase; part of the gene cluster that mediates the biosynthesis of protubonine B, a hydroxylated and diacetylated cyclo-L-Trp-L-Leu derivative (PubMed:37382166). Within the pathway, pboB catalyzes the acetylation of protubonine C at N-1 of the indoline ring to produce protubonine B (PubMed:37382166). The first step of the protubonine B synthesis is performed by the nonribosomal peptide synthetase pboA that catalyzes the formation of cyclo-L-Trp-L-Leu by condensing L-Leu with L-Trp. The flavin-dependent monooxygenase pboD is responsible for hydroxylation at C-3 of the indole ring and subsequent formation of the pyrrolidine ring, leadind to protubonine D. Protubonine D is further diacetylated by two acetyltransferases, pboB and pboC, to form the final product protubonine B via protubonine C (PubMed:37382166).
  Evidence for the pathway: experimental (PMID:37382166)
Member: O-acyltransferase pboC, gene pboC, UniProt A0A0C1BWC7, EC 2.3.1.-
  Function: O-acetyltransferase; part of the gene cluster that mediates the biosynthesis of protubonine B, a hydroxylated and diacetylated cyclo-L-Trp-L-Leu derivative (PubMed:37382166). Within the pathway, pboC catalyzes the acetylation of protubonine D at the hydroxy group to produce protubonine C (PubMed:37382166). The first step of the protubonine B synthesis is performed by the nonribosomal peptide synthetase pboA that catalyzes the formation of cyclo-L-Trp-L-Leu by condensing L-Leu with L-Trp. The flavin-dependent monooxygenase pboD is responsible for hydroxylation at C-3 of the indole ring and subsequent formation of the pyrrolidine ring, leadind to protubonine D. Protubonine D is further diacetylated by two acetyltransferases, pboB and pboC, to form the final product protubonine B via protubonine C (PubMed:37382166).
  Evidence for the pathway: experimental (PMID:37382166)
Member: Flavin-dependent monooxygenase pboD, gene pboD, UniProt A0A0C1C427, EC 1.14.13.-
  Cofactors: FAD
  Function: Flavin-dependent monooxygenase; part of the gene cluster that mediates the biosynthesis of protubonine B, a hydroxylated and diacetylated cyclo-L-Trp-L-Leu derivative (PubMed:37382166). Within the pathway, pboD catalyzes the hydroxylation at C-3 of the indole ring of cyclo-L-Trp-L-Leu and subsequent formation of the pyrrolidine ring, eading to the production of protubonine D (PubMed:37382166). PboD is also able to accept other cyclodipeptides (CDPs) as substrates, including cyclo-L-Trp-L-Trp, cyclo-L-Trp-L-Tyr, cyclo-L-Trp-L-Phe, cyclo-L-Trp-L-Met, cyclo-L-Trp-L-Ala, cyclo-L-Trp-L-Pro and cyclo-L-Trp-Gly (PubMed:38557026). Assays with cyclo-L-Trp-L-Trp, cyclo-L-Trp-L-Tyr, cyclo-L-Trp-L-Phe show similar or even slightly higher conversion yields, compared with that of the natural substrate cyclo-L-Trp-L-Leu, whereas cyclo-L-Trp-L-Pro and cyclo-L-Trp-Gly are accepted by PboD but only with conversion yields of 10 and 4%, respectively (PubMed:38557026). Cyclo-L-Trp-L-His is not accepted as a substrate (PubMed:38557026). The first step of the protubonine B synthesis is performed by the nonribosomal peptide synthetase pboA that catalyzes the formation of cyclo-L-Trp-L-Leu by condensing L-Leu with L-Trp. The flavin-dependent monooxygenase pboD is responsible for hydroxylation at C-3 of the indole ring and subsequent formation of the pyrrolidine ring, leadind to protubonine D. Protubonine D is further diacetylated by two acetyltransferases, pboB and pboC, to form the final product protubonine B via protubonine C (PubMed:37382166).
  Evidence for the pathway: experimental (PMID:37382166)
Member: Nonribosomal peptide synthetase ucdA, gene ucdA, UniProt A0A0C1BUW8, EC 6.4.1.10
  2 3-(4-hydroxyphenyl)pyruvate + 2 ATP => atromentin + 2 AMP + 2 diphosphate + H(+) [RHEA:63968] PMID:37607357
  Evidence for the pathway: experimental (PMID:37607357)
Member: NADH-dependent oxidoreductase ucdB, gene ucdB, UniProt A0A0C1E1C6, EC 1.1.1.-
  Function: Nonribosomal peptide synthetase that mediates the biosynthesis of usterphenyllins and uscandidusins, p-terphenyl derivatives (PubMed:37607357). Within the pathway, ucdB alone catalyzes both reduction and dehydration of atromentin to form a terphenyl triol intermediate (PubMed:37607357). The pathway begin with the biosynthesis of 4-hydroxyphenylpyruvate (HPPA) from L-tyrosine, possibly by the aminotransferase ucdG. The nonribosomal peptide synthetase ucdA then condenses two HPPA units to produce atromentin. The key step in this pathway is the reduction and dehydration of atromentin to form a terphenyl triol intermediate, performed by the NAD-dependent dehydrogenase ucdB. Further O-methylation by the methyltransferase ucdC forms terphenyllin carrying two methoxy moieties at C-9 and C-12, and subsequent dihydroxylation at C-3 of ring A and C-15 of ring C by the flavin-dependent oxygenase ucdD leads to 3,15-dihydroxyterphenyllin. Prenylation by ucdE at position C-5 of ring A forms usterphenyllin B, and is followed by a second prenylation at position C-14 of ring C to form usterphenyllin A. The following furan ring formation that leads to uscandidusins A and B was proven to be an unexpected spontaneous non-enzymatic reaction (PubMed:37607357).
  Evidence for the pathway: experimental (PMID:37607357)
Member: O-methyltransferase ucdC, gene ucdC, UniProt A0A0C1E5A5, EC 2.1.1.-
  Function: Nonribosomal peptide synthetase that mediates the biosynthesis of usterphenyllins and uscandidusins, p-terphenyl derivatives (PubMed:37607357). Within the pathway, ucdC catalyzes O-methylation of the terphenyl triol intermediate produced by ucdB to yield terphenyllin carrying two methoxy moieties at C-9 and C-12 (PubMed:37607357). The pathway begin with the biosynthesis of 4-hydroxyphenylpyruvate (HPPA) from L-tyrosine, possibly by the aminotransferase ucdG. The nonribosomal peptide synthetase ucdA then condenses two HPPA units to produce atromentin. The key step in this pathway is the reduction and dehydration of atromentin to form a terphenyl triol intermediate, performed by the NAD-dependent dehydrogenase ucdB. Further O-methylation by the methyltransferase ucdC forms terphenyllin carrying two methoxy moieties at C-9 and C-12, and subsequent dihydroxylation at C-3 of ring A and C-15 of ring C by the flavin-dependent oxygenase ucdD leads to 3,15-dihydroxyterphenyllin. Prenylation by ucdE at position C-5 of ring A forms usterphenyllin B, and is followed by a second prenylation at position C-14 of ring C to form usterphenyllin A. The following furan ring formation that leads to uscandidusins A and B was proven to be an unexpected spontaneous non-enzymatic reaction (PubMed:37607357).
  Evidence for the pathway: experimental (PMID:37607357)
Member: Flavin-dependent oxygenase ucdD, gene ucdD, UniProt A0A0C1EFC5, EC 1.14.-.-
  Cofactors: FAD
  Function: Nonribosomal peptide synthetase that mediates the biosynthesis of usterphenyllins and uscandidusins, p-terphenyl derivatives (PubMed:37607357). Within the pathway, ucdD catalyzes the formation of 3,15-dihydroxyterphenyllin via dihydroxylation at C-3 of ring A and C-15 of ring C of the terphenyllin intermediate (PubMed:37607357). The pathway begin with the biosynthesis of 4-hydroxyphenylpyruvate (HPPA) from L-tyrosine, possibly by the aminotransferase ucdG. The nonribosomal peptide synthetase ucdA then condenses two HPPA units to produce atromentin. The key step in this pathway is the reduction and dehydration of atromentin to form a terphenyl triol intermediate, performed by the NAD-dependent dehydrogenase ucdB. Further O-methylation by the methyltransferase ucdC forms terphenyllin carrying two methoxy moieties at C-9 and C-12, and subsequent dihydroxylation at C-3 of ring A and C-15 of ring C by the flavin-dependent oxygenase ucdD leads to 3,15-dihydroxyterphenyllin. Prenylation by ucdE at position C-5 of ring A forms usterphenyllin B, and is followed by a second prenylation at position C-14 of ring C to form usterphenyllin A. The following furan ring formation that leads to uscandidusins A and B was proven to be an unexpected spontaneous non-enzymatic reaction (PubMed:37607357).
  Evidence for the pathway: experimental (PMID:37607357)
Member: Prenyltransferase ucdE, gene ucdE, UniProt A0A0C1C2W0, EC 2.5.1.-
  Function: Nonribosomal peptide synthetase that mediates the biosynthesis of usterphenyllins and uscandidusins, p-terphenyl derivatives (PubMed:37607357). Within the pathway, ucdE prenylates position C-5 of ring A of 3,15-dihydroxyterphenyllin to produce forms usterphenyllin B (PubMed:37607357). UcdE further prenylates position C-14 of ring C of usterphenyllin B to form usterphenyllin A (PubMed:37607357). The pathway begin with the biosynthesis of 4-hydroxyphenylpyruvate (HPPA) from L-tyrosine, possibly by the aminotransferase ucdG. The nonribosomal peptide synthetase ucdA then condenses two HPPA units to produce atromentin. The key step in this pathway is the reduction and dehydration of atromentin to form a terphenyl triol intermediate, performed by the NAD-dependent dehydrogenase ucdB. Further O-methylation by the methyltransferase ucdC forms terphenyllin carrying two methoxy moieties at C-9 and C-12, and subsequent dihydroxylation at C-3 of ring A and C-15 of ring C by the flavin-dependent oxygenase ucdD leads to 3,15-dihydroxyterphenyllin. Prenylation by ucdE at position C-5 of ring A forms usterphenyllin B, and is followed by a second prenylation at position C-14 of ring C to form usterphenyllin A. The following furan ring formation that leads to uscandidusins A and B was proven to be an unexpected spontaneous non-enzymatic reaction (PubMed:37607357).
  Evidence for the pathway: experimental (PMID:37607357)
Member: L-tyrosine:2-oxoglutarate aminotransferase ucdG, gene ucdG, UniProt A0A0C1E1D0, EC 2.6.1.5
  L-tyrosine + 2-oxoglutarate => 3-(4-hydroxyphenyl)pyruvate + L-glutamate [RHEA:15093] PMID:37607357
  Cofactors: pyridoxal 5'-phosphate
  Location: Cytoplasm
  Function: Nonribosomal peptide synthetase that mediates the biosynthesis of usterphenyllins and uscandidusins, p-terphenyl derivatives (PubMed:37607357). Within the pathway, ucdG is probably involved in the conversion of L-tyrosine into 4-hydroxyphenylpyruvate (HPPA) as a precursor for the usterphenyllin and uscandidusin biosynthesis (Probable). UcdE further prenylates position C-14 of ring C of usterphenyllin B to form usterphenyllin A (PubMed:37607357). The pathway begin with the biosynthesis of 4-hydroxyphenylpyruvate (HPPA) from L-tyrosine, possibly by the aminotransferase ucdG. The nonribosomal peptide synthetase ucdA then condenses two HPPA units to produce atromentin. The key step in this pathway is the reduction and dehydration of atromentin to form a terphenyl triol intermediate, performed by the NAD-dependent dehydrogenase ucdB. Further O-methylation by the methyltransferase ucdC forms terphenyllin carrying two methoxy moieties at C-9 and C-12, and subsequent dihydroxylation at C-3 of ring A and C-15 of ring C by the flavin-dependent oxygenase ucdD leads to 3,15-dihydroxyterphenyllin. Prenylation by ucdE at position C-5 of ring A forms usterphenyllin B, and is followed by a second prenylation at position C-14 of ring C to form usterphenyllin A. The following furan ring formation that leads to uscandidusins A and B was proven to be an unexpected spontaneous non-enzymatic reaction (PubMed:37607357).
  Evidence for the pathway: experimental (PMID:37607357)

Pathway: Secondary metabolite biosynthesis in Aspergillus ustus.
